Data on one enzyme class from the literature (BRENDA) (part 2 of 2)

Stability:
- enzyme is sensitive to deleterious action of proteases, FAD and ADP protect, while NADPH protects only partially, and L-lysine and L-norleucine are ineffective in protecting the enzyme; Escherichia coli [Dick 1999]

Storage:
- 4°C, medium of ionic strength 0.25 or higher, recombinant enzyme form IacD398, stable for 1 month; Escherichia coli [Thariath 1993b]

Crystal structure:
- purified recombinant detagged wild-type and seleno-L-methionine-labeled enzyme mutant K184A, method screening, drop vapor diffusion method, mixing of 0.001 ml of 6 mg/ml protein in 25 mM HEPES/NaOH, pH 7.5, 500 mM NaCl, and 5 mM NADP+ in the presence of either L-Lys or D-Lys, with 0.001 ml of reservoir solution containing 10% w/v PEG 6000, 5% v/v 2,4-methylpentanediol, and 0.1 M HEPES/NaOH, pH 7.5, 3-4 days at 20°C, micro-seeding technique, X-ray diffraction structure determination and analysis at 2.4-2.9 A resolution; Nocardia farcinica [Binda 2015]

Cloning:
- expression in Escherichia coli; Mycolicibacterium smegmatis [Robinson 2011]
- expression of wild-type and mutants in strain DH5alpha; Escherichia coli [Dick 1999]
- gene aerA, DNA and amino acid sequence determination and analysis, expression of His-tagged wild-type and P14G mutant enzymes in strain M15-2, comparison of nucleotide sequences of enzyme-encoding genes iucD and aerA; Escherichia coli [Stehr 1999]
- gene iucD, expression of wild-type and mutants in strain DH5alpha; Escherichia coli [Dick 2002]
- recombinant expression of His8-MBP-tagged wild-type and mutant K184A enzymes, as well as seleno-L-methionine-labeled enzyme in Escherichia coli TOP10 cells; Nocardia farcinica [Binda 2015]

Purification:
- recombinant enzyme form IucD439, in which the sequence encoding the IucD protein is fused in frame to the amino-terminal sequence of beta-galactosidase; Escherichia coli [Thariath 1993a]
- recombinant His-tagged wild-type and P14G mutant enzymes from strain M15-2 to homogeneity by gel filtration, ion exchange and nickel affinity chromatography; Escherichia coli [Stehr 1999]
- recombinant His8-MBP-tagged wild-type and mutant K184A enzymes, as well as seleno-L-methionine-labeled enzyme from Escherichia coli TOP10 cells by nickel affinity chromatography, dialysis, tag cleavage by TEV protease, followed by a second step of nickel affinity chromatography and by MBP-tracking affinity chromatography, eluting the detagged enzyme, followed by dialysis; Nocardia farcinica [Binda 2015]
- recombinant wild-type and mutants from strain DH5alpha; Escherichia coli [Dick 2002]

Enzyme: EC 1.14.13.59: L-lysine N6-monooxygenase (NADPH).
Names used:
- flavin-dependent lysine monooxygenase; Nocardia farcinica [Binda 2015]
- flavin-dependent N6-lysine monooxygenase; Mycolicibacterium smegmatis [Robinson 2014]
- IucD; Escherichia coli [Dick 2002, Dick 1999]
- LH; Escherichia coli [Stehr 1999]
- lysine monooxygenase; Nocardia farcinica [Binda 2015]
- Lysine N6-hydroxylase; Escherichia coli [Stehr 1999]
- lysine N6-monooxygenase; Nocardia farcinica [Abdelwahab 2016]
- lysine: N6-hydroxylase; Escherichia coli [Dick 1999]
- lysine:N(6)-hydroxylase; Escherichia coli [Dick 2002]
- MbsG; Mycolicibacterium smegmatis [Robinson 2014]
- N-hydroxylating monooxygenase; Mycolicibacterium smegmatis, Nocardia farcinica [Robinson 2014, Binda 2015]
- NbtG; Nocardia farcinica [Abdelwahab 2016, Binda 2015]

References:
[Thariath 1993a] Thariath, A.; Socha, D.; Valvano, M.A.; Viswanatha, T. Construction and biochemical characterization of recombinant cytoplasmic forms of IucD protein (lysine:N6-hydroxylase) encoded by the pColV-K30 aerobactin gene cluster (1993), J. Bacteriol., 175, 589-596.
[Thariath 1993b] Thariath, A.M.; Fatum, K.L.; Valvano, M.A.; Viswanatha, T. Physico-chemical characterization of a recombinant cytoplasmic form of lysine:N6-hydroxylase (1993), Biochim. Biophys. Acta, 1203, 27-35.
[Dick 2002] Dick, S.; Siemann, S.; Frey, H.E.; Lepock, J.R.; Viswanatha, T. Recombinant lysine:N(6)-hydroxylase: effect of cysteine-->alanine replacements on structural integrity and catalytic competence (2002), Biochim. Biophys. Acta, 1594, 219-233.
[Stehr 1999] Stehr, M.; Smau, L.; Singh, M.; Seth, O.; Macheroux, P.; Ghisla, S.; Diekmann, H. Studies with lysine N6-hydroxylase. Effect of a mutation in the assumed FAD binding site on coenzyme affinities and on lysine hydroxylating activity (1999), Biol. Chem., 380, 47-54.
[Dick 1999] Dick, S.; Marrone, L.; Duewel, H.; Beecroft, M.; McCourt, J.; Viswanatha, T. Lysine: N6-hydroxylase: stability and interaction with ligands (1999), J. Protein Chem., 18, 893-903.
[Robinson 2011] Robinson, R.; Sobrado, P. Substrate binding modulates the activity of Mycobacterium smegmatis G, a flavin-dependent monooxygenase involved in the biosynthesis of hydroxamate-containing siderophores (2011), Biochemistry, 50, 8489-8496.
[Robinson 2014] Robinson, R.M.; Rodriguez, P.J.; Sobrado, P. Mechanistic studies on the flavin-dependent N6-lysine monooxygenase MbsG reveal an unusual control for catalysis (2014), Arch. Biochem. Biophys., 550-551, 58-66 .
[Abdelwahab 2016] Abdelwahab, H.; Robinson, R.; Rodriguez, P.; Adly, C.; El-Sohaimy, S.; Sobrado, P. Identification of structural determinants of NAD(P)H selectivity and lysine binding in lysine N(6)-monooxygenase (2016), Arch. Biochem. Biophys., 606, 180-188 .
[Binda 2015] Binda, C.; Robinson, R.M.; Martin Del Campo, J.S.; Keul, N.D.; Rodriguez, P.J.; Robinson, H.H.; Mattevi, A.; Sobrado, P. An unprecedented NADPH domain conformation in lysine monooxygenase NbtG provides insights into uncoupling of oxygen consumption from substrate hydroxylation (2015), J. Biol. Chem., 290, 12676-12688 .